A KEGG ortholog group

[Functional classification]
* KEGG Orthology (KO) > Brite Hierarchies > Protein families: genetic information processing > Transcription factors
* Transcription factors > Prokaryotic type > Other transcription factors > Others

This ortholog is transcriptional activator of cad operon.
KEGG ortholog K03765
Symbol: cadC

[Genes in model organisms]
* Escherichia coli K-12 MG1655: cadC

[Cross-references]
* COG: COG3710

[References]
* Watson N et al. Identification of elements involved in transcriptional regulation of the Escherichia coli cad operon by external pH. J Bacteriol 174:530-40 (1992) PMID:1370290
